quercetin glucoside biosynthesis (Allium) (part 1 of 2)

Organisms with evidence: Allium cepa
Source: PlantCyc 17.0

Identifier: PWY-7129
Pathway class: Glycosylation; Flavonol Biosynthesis
Linked pathways: quercetin 3,4'-O-diglucoside -> quercetin glucoside degradation (Allium); quercetin -> flavonol biosynthesis
Expected taxonomic range: Spermatophyta
References: PMID 11960739, 11130659, 12410539, 17484375, 17997520, 9802557, 9414116, 9103273, 20492220, 14568073

Summary:
Flavonoids have been researched in much detail because of their impact on UV-protection, defense and resistance and hormone interactions in plants [PMID 11960739] (see also quercetin glycoside biosynthesis (Arabidopsis)). In general, polyphenolic glucosides constitute a very heterogenic group with about 6500 identified compounds in plants [PMID 11130659]. With an annual production of about 44 million tons per year (1999) onions are next to tomatoes the most cultivated horticulture vegetable [PMID 12410539]. The benefits of onions for humans are manifold and reach from flavor, color and taste of food to health issues [PMID 17484375] [PMID 12410539] [PMID 17997520]. The glucosylation pattern of quercetin has been found to be important for absorption and utilization of this dietary flavonol [PMID 9802557]. The bioavailability of quercetin glucosides in onions for the dietary benefit of humans was much better than that of quercetin glycosides, e,g, quercetin-3-O-rutinoside (rutin) [PMID 9414116]. The uptake and consumption of quercetin originating from onion quercetin glucosides improved about 3 times compared to rutin and to the same ratio regarding the bioavailability of quercetin glucosides from apples. The increased antioxidant capacity of blood plasma caused by the accumulation of quercetin also improved its anticarcinogenic defense forces [PMID 9103273]. There are about 20 flavonols found in onion species. The main flavonol glucosides present in onions (Allium cepa) are the monoglucoside quercetin 4'-O-glucoside (OMG) and the diglucoside quercetin 3,4'-O-diglucoside (QDG) which account for 85% to 90% of total flavonoids and up to 97% of total quercetin [PMID 20492220] in onion. However, the amount of quercetin glucosides can differ significantly between the various cultivars. Red and yellow cultivars have been shown to possess very high concentrations of quercetin glucosides in contrast to white onion cultivares where only traces of the flavonols can be found. Nevertheless, quercetin glucosyltransferases were also found to be active in white cultivars of onions. Likewise, the concentration of the quercetin glucosides within the onion bulb varied considerably. Quercetin glucosides (QMG and QDG) were present in high amounts in the inner (QDG) and middle parts (QMG) of the onion bulb whereas quercetin and QMG dominated in the outer scale. These results coincide with the finding of the activities of regiospecific quercetin glucosyltransferases activities reported in onions where the glucosyltransferase activity was found higher in the inner than in the outer scales. The outer peel of the onion contains the highest amount of quercetin which, among other phenolics, contributes to the antifungal properties of the desiccated tissue that makes the onion more resistant towards pathogens. The cloned quercetin glucosyltransferases UGT73G1 and UGT73J1 from onion expressed activities towards a broader (UGT73G1) and a narrower (UGT73J1) substrate spectrum. UGT73G1 was regiospecific towards the positions C-3 (C-ring), C-7 (A-ring) and C-4' (B-ring) forming in vitro 3 monoglucosides (quercetin 4'-O-glucoside, quercetin-3-glucoside, quercetin 7-O-glucoside) and two diglucosides (quercetin 3,4'-O-diglucoside, quercetin 3,7-O-diglucoside) when quercetin was provided as substrate. When incubated with quercetin-3-glucoside two diglucosides were produced, quercetin 3,4'-O-diglucoside (major product) and quercetin 3,7-O-diglucoside (minor product) indicating that quercetin-3-glucoside is the major intermediate for the biosynthesis of both diglucosides in vitro [PMID 14568073]. UGT73J1 only regiospecifically glucosylated the C-7 position of the A ring of an isoflavone (genistein) and quercetin-3-glucoside forming the diglucoside quercetin 3,7-O-diglucoside [PMID 14568073]. Hence, both flavonol glucosyltransferases produced the known spectra of flavonols occurring in onions.

Reaction steps (part 1 of 2):
1. quercetin + UDP-α-D-glucose => quercetin 7-O-glucoside + UDP + H+ (EC 2.4.1.237; RXN-8264)
   enzyme: quercetin 7-O-glucosyltransferase [Arabidopsis thaliana], encoded by UGT74F1 (AT2G43840); evidence: PMID 12475971, 15352060, 18385129, 18248508. Note: UGT74F1 is a glucosyltransferase that acts on benzoate and salicylate [PMID 17085977, 11641410]. It also appears to act on anthranilate, quercetin, and 4-aminobenzoate. A closely related enzyme in Arabidopsis, UGT74F2 seems to possess many over-lapping activities, but, it appears to be expressed at a higher level, and does have some biochemical differences. For instance, while UGT74F2 can catalyze the formation of SGE and SAG in vitro, UGT74F1 only appears to promote the formation of SAG. There is in vivo evidence for its participation in salicylic acid modification based on the reduction of SAG observed in a ugt74f1 mutant. To date, the subcellular localization and precise biological function of UGT74F1 remain unknown, but, given its ability to act upon several different substrates, it may be involved in multiple biochemical pathways in planta.
   enzyme: quercetin 7-O-glucosyltransferase [Arabidopsis thaliana], encoded by UGT73B4 (AT2G15490), UGT89B1 (AT1G73880), UGT76E2 (AT5G59590), UGT71C1 (AT2G29750), UGT76E1 (AT5G59580), UGT71C4 (AT1G07250), UGT88A1 (AT3G16520), UGT76E12 (AT3G46660), UGT76E11 (AT3G46670), AT2G26480, UGT71C2 (AT2G29740)
   enzyme: quercetin-7-O-glucosyltransferase [Allium cepa], encoded by UGT73G1; evidence: PMID 14568073. Note: A flavonol glucosyltransferase was isolated from the epidermis of yellow onions (Allium cepa) recombinantly expressed in Escherichia coli and biochemically characterized with regard to molecular function and catalytic properties. The quercetin-O-glucosyltransferase (UGT73G1) catalyzed the transglucosylation of a wider spectrum of flavonoids but expressing high regiospecificity towards the positions C-3 (C-ring), C-7 (A-ring) and C-4' (B-ring) forming mono- and diglucosides in the process. Within the scope of compounds tested and using quercetin as substrate the monoglucosides quercetin 4'-O-glucoside, quercetin-3-glucoside and quercetin 7-O-glucoside were formed together with the diglucosides quercetin 3,4'-O-diglucoside and quercetin 3,7-O-diglucoside. Quercetin-3-O-glucoside and quercetin 3,4'-O-diglucoside were the main products indicating the involvement of UGT73G1 in the biosynthesis of the predominant flavonol glucosides which occur in onion. The molecular weight of the protein determined by SDS-PAGE was between 52 and 54 kDa but was not further specified. When the recombinant UGT73G1 was incubated with quercetin-3-glucoside the main product was quercetin 3,4'-O-diglucoside and the minor product quercetin 3,7-O-diglucoside indicating that quercetin-3-glucoside is the major intermediate for the biosynthesis of both diglucosides.
   enzyme: Glyma.12G058302 [Glycine max], encoded by Glyma.12G058302
   enzyme: Glyma.06G206700 [Glycine max], encoded by Glyma.06G206700
   enzyme: flavonol 7-O-beta-glucosyltransferase [Lotus japonicus], encoded by Lj1g0019313, Lj1g0015449, Lj1g0010913, Lj5g0020897, Lj1g0026479, Lj2g0010208, Lj4g0022296, Lj5g0002064, Lj1g0005780
   enzyme: Glyma.11G134300 [Glycine max], encoded by Glyma.11G134300
   enzyme: Glyma.08G125600 [Glycine max], encoded by Glyma.08G125600
   enzyme: Glyma.03G187600 [Glycine max], encoded by Glyma.03G187600
   enzyme: Glyma.U031524 [Glycine max], encoded by Glyma.U031524
   enzyme: Glyma.14G046500 [Glycine max], encoded by Glyma.14G046500
   enzyme: Glyma.10G062600 [Glycine max], encoded by Glyma.10G062600
   enzyme: quercetin 7-O-glucosyltransferase [Glebionis segetum], gene not recorded (protein flavonol 7-O-glucosyltransferase); activated by Mg2+, Ca2+, potassium cyanide; inhibited by Hg2+, N-ethylmaleimide, Fe2+, p-hydroxymercuribenzoate, Cu2+, Co2+; evidence: PMID 9167271. Note: The enzymatic activity of a flavonol 7-O-glucosyltransferase was identified in opening buds of Chrysanthemum segetum. The best substrate for the enzyme was gossypetin but also quercetin was glucosylated with comparable efficiency at the 7-position of the A-ring. Besides those substrates only luteolin and kaempferol were also accepted and all the 7-O-glucosides of the substrates mentioned above are naturally present in petals of Chrysanthemum. The formed gossypetin 7-O-glucoside was the main pigment for the yellow coloration of Chrysanthemum petals and the respective organs the best source for the corresponding flavonol 7-O-glucosyltransferase.
   enzyme: Glyma.19G187000 [Glycine max], encoded by Glyma.19G187000
   enzyme: quercetin 7-O-glucosyltransferase [Rudbeckia hirta], gene not recorded (protein flavonol 7O-glucosyltransferase); evidence: PMID 19477473. Note: The activity of a glucosyltransferase which glucosylated the 7-position (A-ring) of flavonols was detected in the crude extract obtained from petals of Rudbeckia hirta. This flavonol 7-O-glucosyltransferase catalyzed the formation of quercetin 7-O-glucoside from quercetin, quercetagetin 7-O-glucoside from quercetagetin and patulitrin when patuletin was used as a substrate. The assay was carried out utilizing 14C-labeled UDP-α-D-glucose and the subsequent identification of radiolabeled products employing HPLC and TLC devices with radioactivity detectors. The flavonol 7-O-glucosyltransferase was especially active in the late stages of anthesis and was 4 to 5 times higher during that stage in the basal part than in the apical part of the petals confirming the finding that only very small amounts of flavonol 7-O-glucosides could be detected in petal tops.
   enzyme: Glyma.19G187700 [Glycine max], encoded by Glyma.19G187700
   enzyme: Glyma.19G187100 [Glycine max], encoded by Glyma.19G187100
   enzyme: Glyma.01G067100 [Glycine max], encoded by Glyma.01G067100
   enzyme: Glyma.10G062300 [Glycine max], encoded by Glyma.10G062300
   enzyme: quercetin 7-O-glucosyltransferase [Arabidopsis thaliana], encoded by UGT73C5 (AT2G36800); evidence: PMID 15342621. Note: The UDP glycosyltransferase (UGT) encoded by the Arabidopsis UGT73C5 catalyzes the formation of O-glucosides. The activity of enzyme was tested on a variety of cytokinins. Two interesting characteristics emerged from that study: i) in contrast to cytokinin-O-glycosyltransferases from other species [PMID 11331778, 12644686], recombinant Arabidopsis UGT73C5 catalyzes the glucosylation of both trans- and cis-zeatin (albeit with much lesser efficiency that UGT85A1); ii) the N-glucosylation of dihydrozeatin abolished activity of UGT73C5, implying that glucosylation at one site of the cytokinin strongly influences secondary glucosylations; and iii) UGT73C5 catalyzes the O-glucosylation of dihydrozeatin better than other cytokinins and more efficiently than other Arabidopsis O-glucosyltransferases.
   enzyme: Glyma.03G187200 [Glycine max], encoded by Glyma.03G187200
   enzyme: quercetin 7-O-glucosyltransferase [Arabidopsis thaliana], encoded by UGT73B2 (AT4G34135); evidence: PMID 14697269. Note: The cDNA encoding a flavonol 3-O-glucosyltransferase (AtGT-1) was isolated from Arabidopsis thaliana. Its molecular function of attaching glucose to the 3-O-position of the C-ring was confirmed as recombinant protein expressed in E. coli. However, although the enzyme preferred to glucosylate the 3-O-position of flavonols such as kaempferol, quercetin and isorhamnetin, flavonoids missing the 3-hydroxyl group such as the flavanones eriodictyol and naringenin or the flavones luteolin and apigenin were glucosylated with high efficiency at the 7-O-position of the A-ring. In contrary to the reported substrate specificity of this enzyme another author reported the characterization of an enzyme encoded by the same locus (At4g34135) that has been specific for the 7-O-position (A-ring) of flavonols, flavanones and flavones but also had a lower affinity to glucosylate the 3-O-position (C-ring) of kaempferol and quercetin, eventually also forming the flavonol 3,5-diglucosides. The reversed position preference of the two reported enzymes originating from the same locus remains to be validated but may reflect the low substrate specificity of that glucosyltransferase (UGT73B2). Additional information: The Arabidopsis locus At4g34135 consists of two splice variants (At4g34135.1 and At4g34135.2)
   enzyme: quercetin 7-O-glucosyltransferase [Arabidopsis thaliana], encoded by UGT73C6 (AT2G36790); evidence: PMID 12900416. Note: Using a functional genomics approach to identify candidate genes in mutant lines of Arabidopsis lacking the commonly found flavonol-3-O-rhamnoside-7-O-rhamnosides, the cDNA encoding UDP-glucose:flavonol-3-O-glycoside-7-O-glucosyltransferase (UGT73C6) was isolated from Arabidopsis thaliana. Its molecular function of attaching a glucosyl residue to the 7-O-position of the flavonols kaempferol, quercetin and their 3-O-glycoside derivatives was confirmed by expressing and characterizing the recombinant protein in E. coli. UGT73C6 expressed a 10 time higher specific activity towards kaempferol/quercetin 3-O-rhamnoside in comparison to the corresponding aglycones. The glycosylation pattern obtained from UGT78D1 mutants and the preference of the 7-O-glucosyltransferase (UGT73C6) for glycosides indicates that the 7-O-glucosylation is the second step in forming the predominant flavonol diglycosides (flavonol 3-O-rhamnoside-7-O-rhamnoside, flavonol 3-O-rhamnoside-7-O-glucoside) present in Arabidopsis.
   enzyme: Glyma.19G187500 [Glycine max], encoded by Glyma.19G187500
   enzyme: Glyma.10G262700 [Glycine max], encoded by Glyma.10G262700
   enzyme: Glyma.17G166500 [Glycine max], encoded by Glyma.17G166500
   enzyme: Glyma.19G187400 [Glycine max], encoded by Glyma.19G187400
   enzyme: Glyma.03G187400 [Glycine max], encoded by Glyma.03G187400
   enzyme: Glyma.09G128400 [Glycine max], encoded by Glyma.09G128400
   enzyme: quercetin 7-O-glucosyltransferase [Arabidopsis thaliana], encoded by UGT73B1 (AT4G34138). Note: The Arabidopsis thaliana UGT73B1 gene was shown to encode a protein with glucosyltransferase activity. The enzyme was expressed in E. coli as a GST-fusion protein. The purified protein was assayed for its substrate specificity: the enzyme was shown to catalyze the glucosylation of the naturally-occuring 2-cis-abscisate, as well as its 'unnatural' counterpart (-)-ABA.
   enzyme: Glyma.18G274400 [Glycine max], encoded by Glyma.18G274400
   enzyme: Glyma.16G176000 [Glycine max], encoded by Glyma.16G176000
   enzyme: quercetin 7-O-glucosyltransferase [Arabidopsis thaliana], encoded by UGT84B1 (AT2G23260); evidence: PMID 12445128, 11042207. Note: Out of 10 putative UDP-glucosyltransferases from the Arabidopsis genome, only UGT84B1 showed high activity towards IAA in an in-vitro assay using purified recombinant proteins. This protein was also shown to be able to catalyze the glucosylation of the naturally-occuring 2-cis-abscisate, as well as its 'unnatural' counterpart: (-)-ABA. The significance of the dual glucosylation of this enzyme remains uncertain. When constitutively overexpressed in planta the UGT84B1 gene was shown to be able to disturb IAA homeostasis [PMID 11042207, 12445128].
   enzyme: Glyma.11G000500 [Glycine max], encoded by Glyma.11G000500
2. UDP-α-D-glucose + quercetin 7-O-glucoside => quercetin 3,7-O-diglucoside + UDP (EC 2.4.1; RXN-13767)
   no enzyme is linked to this step in the database
3. quercetin + UDP-α-D-glucose => UDP + quercetin-3-O-β-D-glucoside + H+ (EC 2.4.1.91; RXN1F-462)
   enzyme: flavonol 3-O-glucosyltransferase [Lotus japonicus], encoded by LjContig00222g0010297, Lj3g0021326, LjContig00155g0000309, LjContig00155g0013494, Lj4g0025345, Lj1g0007161, LjContig00155g0015810, Lj4g0004361, Lj6g0021042, LjContig00155g0015949, Lj1g0010913, Lj4g0013360, LjContig00155g0014724, LjContig00155g0003088, Lj2g0010208, Lj5g0002064
   enzyme: Glyma.02G104600 [Glycine max], encoded by Glyma.02G104600
   enzyme: Glyma.02G105300 [Glycine max], encoded by Glyma.02G105300
   enzyme: quercetin 3-O-glucosyltransferase [Arabidopsis thaliana], encoded by UGT73B4 (AT2G15490), UGT71D1 (AT2G29730), UGT73B3 (AT4G34131), UGT89B1 (AT1G73880), UGT76E2 (AT5G59590), UGT76E1 (AT5G59580), UGT71C3 (AT1G07260), UGT71C4 (AT1G07250), UGT88A1 (AT3G16520), UGT71B5 (AT4G15280), UGT72B3 (AT1G01420), UGT76E12 (AT3G46660), UGT78D3 (AT5G17030), UGT76E11 (AT3G46670), UGT71B8 (AT3G21800), UGT73B5 (AT2G15480), UGT71C5 (AT1G07240), UGT71C2 (AT2G29740)
   enzyme: quercetin-3-O-glucosyltransferase [Allium cepa], encoded by UGT73G1; evidence: PMID 14568073. Note: A flavonol glucosyltransferase was isolated from the epidermis of yellow onions (Allium cepa) recombinantly expressed in Escherichia coli and biochemically characterized with regard to molecular function and catalytic properties. The quercetin-O-glucosyltransferase (UGT73G1) catalyzed the transglucosylation of a wider spectrum of flavonoids but expressing high regiospecificity towards the positions C-3 (C-ring), C-7 (A-ring) and C-4' (B-ring) forming mono- and diglucosides in the process. Within the scope of compounds tested and using quercetin as substrate the monoglucosides quercetin 4'-O-glucoside, quercetin-3-glucoside and quercetin 7-O-glucoside were formed together with the diglucosides quercetin 3,4'-O-diglucoside and quercetin 3,7-O-diglucoside. Quercetin-3-O-glucoside and quercetin 3,4'-O-diglucoside were the main products indicating the involvement of UGT73G1 in the biosynthesis of the predominant flavonol glucosides which occur in onion. The molecular weight of the protein determined by SDS-PAGE was between 52 and 54 kDa but was not further specified. When the recombinant UGT73G1 was incubated with quercetin-3-glucoside the main product was quercetin 3,4'-O-diglucoside and the minor product quercetin 3,7-O-diglucoside indicating that quercetin-3-glucoside is the major intermediate for the biosynthesis of both diglucosides.
   enzyme: Glyma.12G058302 [Glycine max], encoded by Glyma.12G058302
   enzyme: Glyma.06G206700 [Glycine max], encoded by Glyma.06G206700
   enzyme: Glyma.11G134300 [Glycine max], encoded by Glyma.11G134300
   enzyme: quercetin 3-O-glucosyltransferase [Fagopyrum esculentum], gene not recorded (protein flavonoid 3-O-glucosyltransferase). Note: The formation of quercetin-3-glucoside from quercetin is catalyzed by the quercetin 3-O-glucosyltransferase which has been isolated from cotyledons of Fagopyrum esculentum (buckwheat). The enzyme was purified to homogeneity and characterized with regard to molecular function and catalytic properties. Quercetin 3-O-glucosyltransferase of buckwheat was very specific towards quercetin and UDP-α-D-glucose but also accepted with low efficiency kaempferol (15.2%) and apigenin (14.9%). The disproportional distribution of rutin in the leaves (very high in upper epidermis and lower in mesophyll and lower epidermis) versus the more consistent activity of quercetin 3-O-glucosyltransferase among all tissues of the leaves indicates that the enzyme functions in the precursor production of quercetin-3-glucoside for rutin biosynthesis especially in the upper epidermis. The quercetin 3-O-glucosyltransferase (Q-3-O-GT) activity mirrored the rutin accumulation observed in the various developmental phases during cotyledon growth. The activity of Q-3-O-GT rose with rutin accumulation and quickly decreased after rutin reached its peak emphasizing its role in rutin biosynthesis
   enzyme: quercetin 3-O-glucosyltransferase [Dimorphandra mollis], gene not recorded (protein flavonoid 3-O-glucosyltransferase). Note: Quercetin 3-O-glucosyltransferase, the enzyme catalyzing the 3-O-glucosylation of quercetin to yield quercetin-3-glucoside was isolated and partially purified from leaves of Dimorphandra mollis (fava d'anta or faveiro), a tree which belongs in the Fabaceae family and grows in the Brazilian savannah (cerrado). Under salt, drought or flood stress the concentration of quercetin, quercetin-3-glucoside and rutin increased along with the corresponding enzyme activities, i.e. quercetin 3-O-glucosyltransferase which was twice as high under flood stress compared to the control.
   enzyme: quercetin 3-O-glucosyltransferase [Rosa hybrid cultivar], encoded by UF3GT2. Note: A cDNA library derived from young, colored leaves of Rosa hybrid cultivar was employed to identify potential flavonol 3-O-glucosyltransferases using UF3GT fragments from Gentiana as a template. The resulting cDNA was recombinantly expressed in yeast and studied with regard to molecular function and biochemical properties. The recombinant flavonol 3-O-glucosyltransferase (UF3GT2) demonstrated a strict substrate affinity towards flavonol aglycones such as quercetin (100% relative activity), myricetin (43%) and kaempferol (42%) and did not glucosylate anthocyanins. The formed 3-O-glucosides, i.e. quercetin-3-glucoside, kaempferol-3-glucoside and myricetin 3-O-glucoside have been found in various rose cultivars. UF3GT2 transcripts were found especially at stage 3 of flower development (sepals open and petals are pink) and were co-expressed along with flavonol synthase indicating their involvement in flower pigmentation processes. Phylogenetic analysis also pointed towards an early gene duplication from UF3GT1 (anthocyanidin 3-O-glucosyltransferase; Rosa hybrid cultivar) before speciation.
   enzyme: quercetin 3-O-glucosyltransferase [Citrus x paradisi], encoded by F3OGT; inhibited by Fe2+, tetranitromethane, 2,4-dinitrobenzenesulfonyl chloride, diacetyl, 5,5'-dithio-bis-2-nitrobenzoate, 1-fluoro-2,4-dinitrobenzene, UDP (allosteric), Zn2+, Cu2+, N-bromosuccinimide, diethylpyrocarbonate; evidence: PMID 19733370. Note: A flavonol glucosyltransferase in Citrus paradise was identified and cloned using primers of a homologue glucosyltransferase from Citrus sinensis. The cDNA was expressed in Escherichia coli and shown to encode a flavonol 3-O-glucosyltransferase (F3OGT) with affinity towards the flavonol aglycones quercetin, kaempferol and myricetin catalyzing the formation of the corresponding 3-O-glucosides, i.e. quercetin-3-glucoside, kaempferol-3-glucoside and myricetin 3-O-glucoside. All other tested substrates, i.e. flavanone, dihydroflavonols, flavone, isoflavone and anthocyanidine were not accepted. The flavonol 3-O-glucosyltransferase regiospecifically glucosylated the flavonol 3-O position of ring C but was shown to depend in enzyme activity on the hydroxylation pattern of the B-ring. O-methylated flavonols (B-ring) were not accepted at all and the hydroxyl 3',4'-position (quercetin) was favored over both 4' (kaempferol) and 3',4',5'-position (myricetin). Quercetin was preferred under non-limiting substrate conditions whereas the enzyme exhibited the highest enzyme efficiency (Kcat/Km) towards kaempferol indicating a more efficient substrate binding at the active site than the other tested flavonols. Using inhibitors which are known to modify certain amino acids the importance of cysteine, histidine, arginine, tryptophan, and tyrosine residues for enzymatic activity was emphasized.
   enzyme: Glyma.02G104800 [Glycine max], encoded by Glyma.02G104800
   enzyme: UDP-glucose:quercetin 3-O-beta-D-glucosyltransferase [Citrus x paradisi], encoded by FGT; evidence: PMID 19733370. Note: A cDNA clone was isolated from Citrus x paradisi. The cDNA encoded a protein that is 96% homologous to C.sinensis FGT. The enzyme catalyzed the glycosylation of flavonol aglycones a quercetin, kaempferol and myricetin. This enzyme does not glucosylate the anthocyanadin, cyanidin unlike many FGT's isolated from other species.
   enzyme: Glyma.03G187600 [Glycine max], encoded by Glyma.03G187600
   enzyme: Glyma.U031524 [Glycine max], encoded by Glyma.U031524
   enzyme: Glyma.14G046500 [Glycine max], encoded by Glyma.14G046500
   enzyme: Glyma.01G067100 [Glycine max], encoded by Glyma.01G067100
   enzyme: quercetin 3-O-glucosyltransferase [Arabidopsis thaliana], encoded by UGT78D2 (AT5G17050); evidence: PMID 15807784, 17277900. Note: The At5g17050 gene has been found to encode a flavonoid 3-O-glucosyltransferase in Arabidopsis thaliana introducing a glucose group to the 3-position of the flavonoid C-ring. The gene was induced in response to plants overexpressing the PAP1 gene encoding an MYB transcription factor. Homozygote mutants bearing T-DNA insertions of the gene did not produce the protein and were found to contain significantly less anthocyanins than the wild type. The molecular function was confirmed by expressing recombinant proteins in E. coli. The enzyme accepted both anthocyanidins (cyanidin, pelargonidin and delphinidin) and flavonols (kaempferol, quercetin and myricetin) and converted them to the corresponding 3-O-glucosides. The enzyme also accepted flavonoids which have not been found in Arabidopsis (delphinidin, myricetin). The molecular function of At5g17050 as flavonoid/anthocyanin 3-O-glucosyltransferase was confirmed using the anthocyaninless1 (anl1) mutant of Arabidopsis which showed a dramatic loss of glucosylated anthocyanin. The gene At5g17050 was expressed in all tissues investigated such as rosette leaves, stems, flower buds and roots.
   enzyme: flavonol 3-O-glucosyltransferase [Arabidopsis thaliana], encoded by UGT73B2 (AT4G34135); evidence: PMID 14697269. Note: The cDNA encoding a flavonol 3-O-glucosyltransferase (AtGT-1) was isolated from Arabidopsis thaliana. Its molecular function of attaching glucose to the 3-O-position of the C-ring was confirmed as recombinant protein expressed in E. coli. However, although the enzyme preferred to glucosylate the 3-O-position of flavonols such as kaempferol, quercetin and isorhamnetin, flavonoids missing the 3-hydroxyl group such as the flavanones eriodictyol and naringenin or the flavones luteolin and apigenin were glucosylated with high efficiency at the 7-O-position of the A-ring. In contrary to the reported substrate specificity of this enzyme another author reported the characterization of an enzyme encoded by the same locus (At4g34135) that has been specific for the 7-O-position (A-ring) of flavonols, flavanones and flavones but also had a lower affinity to glucosylate the 3-O-position (C-ring) of kaempferol and quercetin, eventually also forming the flavonol 3,5-diglucosides. The reversed position preference of the two reported enzymes originating from the same locus remains to be validated but may reflect the low substrate specificity of that glucosyltransferase (UGT73B2). Additional information: The Arabidopsis locus At4g34135 consists of two splice variants (At4g34135.1 and At4g34135.2)
   enzyme: quercetin 3-O-glucosyltransferase [Arabidopsis thaliana], encoded by UGT73C6 (AT2G36790); evidence: PMID 12900416. Note: Using a functional genomics approach to identify candidate genes in mutant lines of Arabidopsis lacking the commonly found flavonol-3-O-rhamnoside-7-O-rhamnosides, the cDNA encoding UDP-glucose:flavonol-3-O-glycoside-7-O-glucosyltransferase (UGT73C6) was isolated from Arabidopsis thaliana. Its molecular function of attaching a glucosyl residue to the 7-O-position of the flavonols kaempferol, quercetin and their 3-O-glycoside derivatives was confirmed by expressing and characterizing the recombinant protein in E. coli. UGT73C6 expressed a 10 time higher specific activity towards kaempferol/quercetin 3-O-rhamnoside in comparison to the corresponding aglycones. The glycosylation pattern obtained from UGT78D1 mutants and the preference of the 7-O-glucosyltransferase (UGT73C6) for glycosides indicates that the 7-O-glucosylation is the second step in forming the predominant flavonol diglycosides (flavonol 3-O-rhamnoside-7-O-rhamnoside, flavonol 3-O-rhamnoside-7-O-glucoside) present in Arabidopsis.
   enzyme: quercetin 3-O-glucosyltransferase [Pisum sativum], gene not recorded; inhibited by UDP (allosteric); evidence: PMID 160697, 6462109. Note: Glucosyltransferases involved in the production of flavonol triglucoside have been identified in crude enzyme extracts from Pisum sativum seedlings. It could be shown that three different glucosyltransferases are involved in the sequential glucosylation of flavonol aglycones such as kaempferol, quercetin and myrecitin. The partially purified kaempferol 3-O-glucosyltransferase accepted only flavonol aglycones forming the corresponding flavonol 3-O-monoglucoside but was unable to glucosylate resultant mono- or diglucoside. Although the enzyme could use TDP-glucose, UDP-glucose was the preferred donor with a threefold higher rate of glucose incorporation.
   enzyme: Glyma.02G104700 [Glycine max], encoded by Glyma.02G104700
   enzyme: Glyma.09G128400 [Glycine max], encoded by Glyma.09G128400
   enzyme: quercetin-3-O-glucosyltransferase [Allium cepa], gene not recorded. Note: Enzyme activity of quercetin-3-O-glucosyltransferase catalyzing the formation of quercetin-3-glucoside from quercetin was found in crude extracts from onion bulks of various onion cultivars (cv) and characterized with regard to molecular and catalytic properties. Quercetin-3-O-glucoside was only a minor flavonol component of onions with an average of 0.8 mg/100 g fresh weight. The red onion had about 4.5 times that amount while the white cultivar contained only traces of that flavonol. Despite this finding, quercetin-3-O-glucosyltransferase activity (~1.2 nmol x mg protein^-1 x min^-1) was also found in white onion cultivars. The quercetin-3-O-glucosyltransferase of the yellow cultivar Sapporoki was used to specify its activity across the onion bulk. From outer scale 3 (3.83 nmol x mg protein^-1 x min^-1) to inner scale 6 (3.02 nmol x mg protein^-1 x min^-1) the glucosyltransferase activity was higher than in the first two outer scales (1.16 and 2.13 nmol x mg protein^-1 x min^-1, respectively) indicating an ongoing biosynthesis of quercetin-3-glucoside towards the center of the bulb.
   enzyme: quercetin 3-O-glucosyltransferase [Arabidopsis thaliana], encoded by UGT78D1 (AT1G30530); evidence: PMID 12900416. Note: Using a functional genomics approach to identify candidate genes in mutant lines of Arabidopsis lacking the commonly found flavonol-3-O-rhamnoside-7-O-rhamnosides, the cDNA encoding UDP-rhamnose:flavonol-3-O-rhamnosyltransferase (UGT78D1) was isolated from Arabidopsis thaliana. Its molecular function of attaching a rhamnosyl residue to the 3-O-position of the flavonols kaempferol and quercetin was confirmed by expressing and characterizing the recombinant protein in E. coli. The glycosylation pattern obtained from UGT78D1 mutants and the preference of the 7-O-glucosyltransferase (UGT73C6) for glycosides rather than flavonol aglycons indicates that the 3-O-rhamnosylation is the first step in forming the predominant flavonol diglycosides (flavonol 3-O-rhamnoside-7-O-rhamnoside, flavonol 3-O-rhamnoside-7-O-glucoside) present in Arabidopsis.
   enzyme: quercetin 3-O-glucosyltransferase [Arabidopsis thaliana], encoded by UGT73B1 (AT4G34138). Note: The Arabidopsis thaliana UGT73B1 gene was shown to encode a protein with glucosyltransferase activity. The enzyme was expressed in E. coli as a GST-fusion protein. The purified protein was assayed for its substrate specificity: the enzyme was shown to catalyze the glucosylation of the naturally-occuring 2-cis-abscisate, as well as its 'unnatural' counterpart (-)-ABA.
   enzyme: Glyma.16G176000 [Glycine max], encoded by Glyma.16G176000
   enzyme: quercetin 3-O-glucosyltransferase [Arabidopsis thaliana], encoded by UGT71B1 (AT3G21750); evidence: PMID 11641410. Note: UGT71B1 is a glucosyltransferase that can attach glucose to a number of hydroxylated phenolic compounds as well as quercetins [PMID 15352060] in vitro. To date, the subcellular location of this protein has not been identified and its biological role has not been established in vivo. Nevertheless, its in vitro ability to target gentisate, a derivative of salicylate, as well quercetin indicates that it could potentially play a role in plant defense [PMID 11641410, 15352060].
